RHEA:20081: alkylamidase

Enzyme classification: EC 3.5.1.39, alkylamidase
Equation: N-methylhexanamide + H2O = hexanoate + methylamine
Participants:
- N-methylhexanamide: CHEBI:15860; formula C7H15NO, charge 0; SMILES CCCCCC(=O)NC
- H2O [water]: CHEBI:15377; formula H2O, charge 0; SMILES O
- hexanoate: CHEBI:17120; formula C6H11O2, charge -1; SMILES CCCCCC(=O)[O-]
- methylamine [methylammonium]: CHEBI:59338; formula CH6N, charge 1; SMILES C[NH3+]
Reaction SMILES (left to right): CCCCCC(=O)NC.[H]O[H]>>CCCCCC(=O)[O-].C[NH3+]
Status: approved, chemically balanced.
Gene Ontology function: GO:0047648 alkylamidase activity
Cross-references: MetaCyc ALKYLAMIDASE-RXN; KEGG R03620

Literature: PMID:5141674
